Metabolic cross-talk within the bone marrow milieu: focus on multiple myeloma
Metabolic cross-talk within the bone marrow milieu: focus on multiple myeloma. Inge Oudaert, et al. Exp Hematol Oncol. 2022;11:49. PMC9438316, F1

Overview of the most important metabolic processes to generate energy in human cells: glycolysis, mitochondrial respiration, glutaminolysis and fatty acid oxidation. (1) During glycolysis, glucose is taken up into the cells by glucose transporters (GLUT) and converted into pyruvate by several enzymatic processes. Finally, pyruvate is transformed into lactate, which is transported out of the cell by monocarboxylate transporters (MCT). Pyruvate can also be converted to acetyl-CoA by pyruvate dehydrogenase kinase (PDK), which then enters the tricarboxylic acid (TCA) cycle for mitochondrial respiration (2). During this multistep process, NADH and FADH2 are produced. Both molecules are necessary to complete the oxidative phosphorylation and drive the electron transport chain, resulting in the production of ATP. 3) During glutaminolysis, glutamine is taken up into the cells by several soluble carrier (SLC) transporters including large amino acid transporter 1 (LAT1, also known as SLC7A5), alanine, serine, cysteine transporter 2 (ASCT2 also known as SLC1A5) and sodium-coupled neutral acid transporter 1 (SNAT1 also known as SLC38A1). Once glutamine is intracellularly present, glutamine is transformed into glutamine and α-ketoglutarate, where it enters the TCA cycle. 4) Finally, fatty acids are taken up into the cell by fatty acid binding protein (FABP), fatty acid transporter protein (FATP) and CD63/fatty acid translocase, where fatty acids are converted into long chain fatty acids and acyl-carnithine, followed by translocation to the inner mitochondrial membrane, where acyl-carnithine is transformed into acyl-CoA and carnithine. During β-oxidation, acyl-CoA undergoes several reactions, generating NADH, FADH2 (both necessary for the electron transport chain during oxidative phosphorylation) and acyl-CoA and acetyl-CoA (necessary for TCA cycle). Enzymes are shown in grey. HK: hexokinase, PGI: phosphoglucose isomerase, PFK: phosphofructokinase, GAPDH: glyceraldehyde-3-phosphate dehydrogenase, PGK: phosphoglycerate kinase, PGM: phosphoglyceromutase, PK: pyruvate kinase, LDH: lactate dehydrogenase, ACLY: ATP citrate lyase, ACC: acetyl-CoA carboxylase, PDK: pyruvate dehydrogenase kinase, AA: amino acid, GLS: glutaminase, GDH: glutamate dehydrogenase, FAS: fatty acid synthase, FA: fatty acid, ADP: adenosine diphosphate, ATP: adenosine triphosphate, NAD: nicotinamide adenine dinucleotide, FAD: flavin adenine dinucleotide, PPP: pentose phosphate pathway, GDP: guanine diphosphate, GTP: guanine triphosphate, Cyt C: cytochrome C, CoQ: coenzyme Q10. Created with BioRender.com

Possible Homo sapiens genes, matched automatically to the figure's text: GAPDH, ACLY, CD63, FAS, GLS
